Ednra, endothelin receptor type A (Mus musculus)

Lipid-related gene in the LIPID MAPS Proteome Database (LMP000155). Gene ID 13617. UniProt Q61614.

Synonyms: ET-AR; ETa; Gpcr10
Alternate names: endothelin-1 receptor; ET-A; endothelin A receptor; G-protein coupled receptor 10
Map Location: 8 C2 8
Function: Receptor for endothelin-1. Mediates its action by association with G proteins that activate a phosphatidylinositol- calcium second messenger system. The rank order of binding affinities for ET-A is: ET1 > ET2 >> ET3 (By similarity). {ECO:0000250}.
Similarity: Belongs to the G-protein coupled receptor 1 family. Endothelin receptor subfamily. EDNRA sub-subfamily. {ECO:0000255 PROSITE-ProRule:PRU00521}.
Subcellular Location: Cell membrane; Multi-pass membrane protein.
Subunit: Interacts with HDAC7 and KAT5. {ECO:0000250}.
KEGG pathways: Calcium signaling pathway; cAMP signaling pathway; cGMP-PKG signaling pathway; Vascular smooth muscle contraction
GO function: endothelin receptor activity (IMP); G-protein coupled receptor activity (TAS)
GO process: aging (IEA); artery smooth muscle contraction (IEA); cellular response to mechanical stimulus (IEA); endothelin receptor signaling pathway (IMP); enteric nervous system development (IEA); fibroblast proliferation (IEA); glomerular filtration (IEA); glucose transport (IDA); G-protein coupled receptor signaling pathway (TAS); head development (IMP); heart development (IGI); histamine secretion (IEA); in utero embryonic development (IMP); maternal process involved in parturition (IEA); negative regulation of apoptotic process (IEA); negative regulation of cAMP biosynthetic process (IGI); neural crest cell development (IMP); patterning of blood vessels (IGI); penile erection (IEA); positive regulation of cell proliferation (IEA); positive regulation of cytosolic calcium ion concentration involved in phospholipase C-activating G-protein coupled signaling pathway (IEA); positive regulation of ERK1 and ERK2 cascade (IEA); positive regulation of inflammatory response (IEA); positive regulation of kidney development (IEA); positive regulation of neutrophil chemotaxis (IEA); positive regulation of odontogenesis (IEA); positive regulation of protein phosphorylation (IEA); positive regulation of release of sequestered calcium ion into cytosol (IEA); protein kinase C-activating G-protein coupled receptor signaling pathway (IEA); regulation of blood pressure (IEA); regulation of epithelial cell proliferation (IEA); respiratory gaseous exchange (IMP); response to hypoxia (IMP); response to lipopolysaccharide (IEA); response to morphine (IEA); Rho protein signal transduction (IEA); sensory perception of pain (IEA); smooth muscle cell proliferation (IEA); vasoconstriction (IMP)
GO component: integral component of membrane (IEA); nuclear membrane (IEA); T-tubule (IEA)
Domains: Endothelin receptor A; Endothelin receptor family; G protein-coupled receptor, rhodopsin-like; GPCR, rhodopsin-like, 7TM